Pathway figure: Targeting Adenylate Cyclase Family: New Concept of Targeted Cancer Therapy
Paper: Targeting Adenylate Cyclase Family: New Concept of Targeted Cancer Therapy. Rui Guo, et al. Front Oncol. 2022;12:829212. PMC9271773, F2
Possible Homo sapiens genes, matched automatically to the figure's text: CTNNB1, ATM, CAST, VAV2, EBP, XRCC1
Possible Mus musculus genes, matched automatically to the figure's text: Ctnnb1, Atm, Cast, Tam1, Vav2, Ebp, Socs3, Xrcc1

Caption: The roles of adenylate cyclases in tumorigenesis. After binding to G protein-coupled receptors, hormones, neurotransmitters, and a number of other signaling molecules, cyclic adenosine 3′,5′-monophosphate (cAMP) is generated from ATP by the action of adenylate cyclase and degraded to the 5′-cAMP by the action of cyclic nucleotide phosphodiesterase (PDE). cAMP can increase DNA damage via a range of pathways and plays an important role in endoskeletal remodeling, cell proliferation, adhesion, and EMT. It also regulates the permeability of the mitochondrial outer membrane, affecting cell survival, activates the WNT/β-catenin pathway, and regulates the processes of cell cycle arrest, apoptosis, survival, and DNA damage. cAMP signaling pathways can also protect cancer cells from apoptosis after exposure to radiation or chemotherapeutic agents through related pathways. Abbreviations: EGFR, epidermal growth factor receptor; tmAC, transmembrane adenylate cyclase; Gs, stimulatory G-protein; sAC, soluble adenylate cyclase; ATP, adenosine triphosphate; PDE, phosphodiesterase; cAMP, cyclic adenosine phosphate; PKA, protein kinase A; JNK, c-Jun N-terminal kinase; Bcl-2, B-cell lymphoma-2; MOM, mitochondrial outer membrane; HDAC8, histone deacetylase 8; MAPK, mitogen-activated protein kinase; CREB, cAMP response element-binding proteins; IAPs, inhibitor of apoptosis proteins; PP2A, protein phosphatase 2A; ATM, the ataxia–telangiectasia–mutated protein; Raf-MEK-ERK, Raf/mitogen-activated extracellular signal-regulated kinase/extracellular signal-regulated kinase; EPAC, cAMP-EGF-I/II; ERK, extracellular signal-regulated kinase; XRCC1, X-ray repair complementing defective repair in Chinese hamster cell 1; EMT, epithelial-mesenchymal transition; SOCS-3, suppressor of cytokine signaling 3; C/EBP, CCAAT/enhancer-binding protein.
